A KEGG ortholog group

[Pathways]
  Two-component system (map02020)

[Functional classification]
  KEGG Orthology (KO) > Brite Hierarchies > Protein families: metabolism > Protein kinases
  KEGG Orthology (KO) > Brite Hierarchies > Protein families: signaling and cellular processes > Two-component system
  Enzymes > 2. Transferases > 2.7  Transferring phosphorus-containing groups > 2.7.13  Protein-histidine kinases > 2.7.13.3  histidine kinase
  Protein kinases > Histidine kinases > NarL family
  Two-component system > NarL family > DesK-DesR (membrane lipid fluidity regulation)

The ortholog described above: two-component system, NarL family, sensor histidine kinase DesK
KEGG ortholog K07778
Symbol: desK
EC: 2.7.13.3

[Genes in model organisms]
  Bacillus subtilis subsp. subtilis 168: desK, yvfT

[Cross-references]
  COG: COG4585
  GO: 0000155

[References]
  Cybulski LE et al. Mechanism of membrane fluidity optimization: isothermal control of the Bacillus subtilis acyl-lipid desaturase. Mol Microbiol 45:1379-88 (2002) doi:10.1046/j.1365-2958.2002.03103.x
